A KEGG ortholog group

Functional classification:
- KEGG Orthology (KO) > Brite Hierarchies > Protein families: genetic information processing > Spliceosome
- Spliceosome > Other splicing related proteins > Proteins involved in snRNP biogenesis > Integrator complex

This ortholog is integrator complex subunit 5.
KEGG ortholog K13142
Symbol: INTS5

Genes in model organisms:
- Homo sapiens (human): INTS5
- Mus musculus (house mouse): Ints5
- Drosophila melanogaster (fruit fly): omd
- Caenorhabditis elegans (nematode): ints-5
- Rattus norvegicus (rat): Ints5
- Danio rerio (zebrafish): ints5

References:
- Baillat D et al. Integrator, a multiprotein mediator of small nuclear RNA processing, associates with the C-terminal repeat of RNA polymerase II. Cell 123:265-76 (2005) doi:10.1016/j.cell.2005.08.019
